MNXR197410: 1-O-sinapoyl-beta-D-glucose:cyanidin-3-O-beta-D-glucoside 5-O-beta-D-glucosyltransferase

Reaction: 1-O-(trans-sinapoyl)-beta-D-glucose + Cyanidin 3-O-glucoside = Cyanin + H(+) + (E)-sinapate
Mass and charge balanced.
Compounds:
- 1-O-(trans-sinapoyl)-beta-D-glucose (MNXM1106720; chebi:16546), C17H22O10, charge 0, SMILES COC1=CC(/C=C/C(=O)O[C@@H]2O[C@H](CO)[C@@H](O)[C@H](O)[C@H]2O)=CC(OC)=C1O
- Cyanidin 3-O-glucoside (MNXM1371016; seedM:cpd05511), C21H20O11, charge 0, SMILES O=C1C=C(O)C=C2OC(C3=CC=C(O)C(O)=C3)=C(O[C@@H]3O[C@H](CO)[C@@H](O)[C@H](O)[C@H]3O)C=C12
- Cyanin (MNXM1371152; seedM:cpd05546), C27H30O16, charge 0, SMILES O=C1C=C2OC(C3=CC=C(O)C(O)=C3)=C(O[C@@H]3O[C@H](CO)[C@@H](O)[C@H](O)[C@H]3O)C=C2C(O[C@@H]2O[C@H](CO)[C@@H](O)[C@H](O)[C@H]2O)=C1
- H(+) (MNXM1; mnx:PROTON), H, charge 1, SMILES [H+]
- (E)-sinapate (MNXM726760; chebi:30023), C11H11O5, charge -1, SMILES COC1=CC(/C=C/C(=O)[O-])=CC(OC)=C1O
EC numbers: 2.4.1.299 (cyanidin 3-O-glucoside 5-O-glucosyltransferase (acyl-glucose))

The same reaction in each source database:
- ModelSEED rxn40110 (1-O-sinapoyl-beta-D-glucose:cyanidin-3-O-beta-D-glucoside 5-O-beta-D-glucosyltransferase): 1-O-Sinapoyl-beta-D-glucose + Cyanidin 3-O-glucoside = H+ + Sinapate + Cyanin
- ModelSEED rxn46056: 1-O-Sinapoyl-beta-D-glucose + Cyanidin 3-O-glucoside = H+ + Sinapate + cyanidin-3,5-diglucoside
